Relations of Homo sapiens NIBAN1 in PhosphoSitePlus, through Pathway Commons

NIBAN1 has its phosphorylation controlled by AKT1 [PMID 18669648, 19362540, 19651622, 20058876, 20068231, 20071362 and 12 more].